Activation of the MEK – S6 pathway in high-grade ovarian cancers
Activation of the MEK – S6 pathway in high-grade ovarian cancers. Aviva P. Ventura, et al. Appl Immunohistochem Mol Morphol. ;18(6):499-508. PMC2989426, Figure 3

A. Pathways in cell lines with and without constitutive pAKT expression. The left column shows pathway activation in AKT OFF cell lines and the right column in AKT ON cell lines. The phosphorylation of S6 was equally strong in AKT ON and AKTOFF cell lines. In the AKT OFF cell lines, both MEK and PI3K/mTOR mediate pS6 phosphorylation. In the AKT ON cell lines, the AKT pathway is dominant and MEK pathway has a lesser effect.B. Regulation of two phosphorylation sites on S6 by MEK. Inhibition of MEK affected both phosphorylation sites in AKT OFF cell lines (thick red bars). In AKT ON cell lines, U0126 was more effective at the Ser235/236 site than the Ser240/244 site (thin and dotted red bars, respectively), but overall U0126 was less effective in AKT ON compared to AKT OFF cell lines.
